Pathway: L-leucine biosynthesis
Organism: Candida boidinii (Yeast)

Class: Amino-acid biosynthesis

Sub-pathway: L-leucine from 3-methyl-2-oxobutanoate
Step 3 of 4: 3-isopropylmalate dehydrogenase, gene LEU2, UniProt Q01987, EC 1.1.1.85
  (2R,3S)-3-isopropylmalate + NAD(+) = 4-methyl-2-oxopentanoate + CO2 + NADH [RHEA:32271]
  Cofactors: Mg(2+), Mn(2+)
  Location: Cytoplasm
  Function: Catalyzes the oxidation of 3-carboxy-2-hydroxy-4-methylpentanoate (3-isopropylmalate) to 3-carboxy-4-methyl-2-oxopentanoate. The product decarboxylates to 4-methyl-2 oxopentanoate.
